orc1 (ZFIN:ZDB-GENE-030131-6960)
GO-CAM causal activity model. Organism: Danio rerio.

Annotated activities:
- orc1 acts causally upstream of or within chordate embryonic development [mutant phenotype: PMID 21358633]
- orc1 acts causally upstream of or within regulation of multicellular organism growth [mutant phenotype: PMID 22398447]
- orc1 acts causally upstream of or within response to yeast [direct assay: PMID 23947337]